# Trifunctional purine biosynthetic protein adenosine-3 (gene GART, UniProt P21872, HMDBP13445)

Organism: Gallus gallus
EC: 6.3.4.13, 6.3.3.1, 2.1.2.2
Domains: AIRS (PF00586), AIRS_C (PF02769), Formyl_trans_N (PF00551), GARS_A (PF01071), GARS_C (PF02843), GARS_N (PF02844)

## Reactions
Adenosine triphosphate + 2-(formamido)-N(1)-(5-phospho-D-ribosyl)acetamidine = ADP+Phosphate + 5-Aminoimidazole ribonucleotide (experimental data)
10-Formyltetrahydrofolate + Glycineamideribotide = Tetrahydrofolic acid + N(2)-formyl-N(1)-(5-phospho-D-ribosyl)glycinamide (experimental data)
reaction R04144 (experimental data)
Adenosine triphosphate + Phosphoribosylformylglycinamidine = ADP+Phosphate + 5-Aminoimidazole ribonucleotide (experimental data; R04208)
10-Formyltetrahydrofolate + Glycineamideribotide = Tetrahydrofolic acid + 5'-Phosphoribosyl-N-formylglycinamide (experimental data; R04325)
reaction R04326 (experimental data)

## Associated metabolites
Acetamidine

## Pathways
IMP biosynthesis via de novo pathway; One carbon pool by folate (map00670); Purine metabolism (map00230)

## Gene Ontology
Biological process: purine nucleotide biosynthetic process; 'de novo' IMP biosynthetic process; adenine biosynthetic process
Cellular component: cytosol
Molecular function: metal ion binding; ATP binding; phosphoribosylamine-glycine ligase activity; phosphoribosylformylglycinamidine cyclo-ligase activity; phosphoribosylglycinamide formyltransferase activity

## References
PMID 2147474, PMID 2111814